EC 3.4.11.20, aminopeptidase Ey (SABIO-RK enzyme)
Class: Hydrolases > Acting on peptide bonds (peptide hydrolases) > Aminopeptidases

Reactions measured:
- H2O + Leu-Pro-Leu-Arg-PheNH2 <-> L-Leucine + Pro-Leu-Arg-PheNH2